Reaction: choloyl-CoA = deoxycholoyl-CoA + cholate
Not balanced or not checked.
Compounds:
- choloyl-CoA (MNXM1104082; chebi:57373), C45H70N7O20P3S, charge -4, SMILES C[C@H](CCC(=O)SCCNC(=O)CCNC(=O)[C@H](O)C(C)(C)COP(=O)([O-])OP(=O)([O-])OC[C@H]1O[C@@H](N2C=NC3=C2N=CN=C3N)[C@H](O)[C@@H]1OP(=O)([O-])[O-])[C@H]1CC[C@H]2[C@@H]3[C@H](O)C[C@@H]4C[C@H](O)CC[C@]4(C)[C@H]3C[C@H](O)[C@]12C
- deoxycholoyl-CoA (MNXM1104465; chebi:58810), C45H70N7O19P3S, charge -4, SMILES C[C@H](CCC(=O)SCCNC(=O)CCNC(=O)[C@H](O)C(C)(C)COP(=O)([O-])OP(=O)([O-])OC[C@H]1O[C@@H](N2C=NC3=C2N=CN=C3N)[C@H](O)[C@@H]1OP(=O)([O-])[O-])[C@H]1CC[C@H]2[C@@H]3CC[C@@H]4C[C@H](O)CC[C@]4(C)[C@H]3C[C@H](O)[C@]12C
- cholate (MNXM1371683; chebi:29747), C24H39O5, charge -1, SMILES C[C@H](CCC(=O)[O-])[C@H]1CC[C@H]2[C@@H]3[C@H](O)C[C@@H]4C[C@H](O)CC[C@]4(C)[C@H]3C[C@H](O)[C@]12C

The same reaction in each source database:
- ModelSEED: Cholate + Deoxycholoyl-CoA = Choloyl-CoA

Names: bile acid CoA-transferase
EC numbers: 2.8.3.25 (bile acid CoA-transferase)
Source identifiers: ModelSEED rxn43170
MetaNetX MNXR185005
